Automatic matches of the figure's words to Homo sapiens gene names (unchecked): STAT3, JAG1, NOTCH1, CCL2, CDH5, CCR2
Automatic matches of the figure's words to Mus musculus gene names (unchecked): Stat3, Jag1, Notch1, Ccl2, Hes1, Cdh5, Ccr2

Caption: Schematic representation of Notch signaling and CAFs. (A) A crosstalk between Notch and GPER signaling pathways occurs in BCs and CAFs. E2 and the GPER selective ligand (G1) induce both the γ-secretase-dependent activation of Notch1 and the expression of the Notch target gene HES1. Moreover, E2- and G1-activated GPER triggers Notch-mediated BC and CAF cell migration and Snail and VE-Cadherin gene expression changes in BCs []. (B) Several myofibroblast subtypes are highly abundant in invaded LN and correlate with tumor cell invasion. The pro-metastatic CAF-S4 subtype stimulates BC invasion and motility in three dimensions (3D) by increasing contractility and matrix remodeling through Notch pathway activation []. (C) In TME, paracrine signaling initiated by several BC-secreted GFs and/or chemokines caused an increase in CCL2 mRNA and protein expression levels through STAT3 activation in CAFs; CCL2, in turn, binding to CCR2 at CSCs membrane, induced p38 MAPK phosphorylation followed by Notch1 mRNA and protein expression increases leading to CSCs self-renewal and BC progression [].
Paper: Notch Signaling in Breast Tumor Microenvironment as Mediator of Drug Resistance. Adele Chimento, et al. Int J Mol Sci. 2022 Jun;23(11):6296. PMC9181656, F2
Pathway figure: Notch Signaling in Breast Tumor Microenvironment as Mediator of Drug Resistance
